Organism: Homo sapiens
Source: UniProt family, subfamily

Members (4):
- KCNG1, KCNG2, KCNG3, KCNG4

Category: G (TC 1.A.1.2)